Pathway figure: Overview of the most important steps in the withanolide biosynthetic pathway
Paper: Steroidal Lactones from Withania somnifera, an Ancient Plant for Novel Medicine. Mohammad Hossein Mirjalili, et al. Molecules. 2009 Jul;14(7):2373-2393. PMC6255378, F2
